AIMP2
Organism: Homo sapiens

Complexes listed under this subunit:
1. AIMP1 x2, AIMP2 [PDB; PDB:8j9s]
2. AIMP2 x2 [PDB; PDB:6jpv, PDB:6k39]
3. AIMP2 x4, KARS1 x8 [PDB; PDB:4dpg, PDB:9dpl, PDB:4ycw, PDB:6ild, PDB:4ycu]